Organism: Homo sapiens
Source: PhosphoSitePlus regulatory sites

Modified sites with a known effect (2):
- Y149 phosphorylation: FPKGEDFyCVTCHET | domain LIM | function: intracellular localization | process: cell growth, induced | protein binding: BCLAF1 (induced) | note: translocate to the nucleus | PMID 29434030
- Y272 phosphorylation: VFHQEQVyCPDCAKK | domain LIM | function: intracellular localization | process: cell growth, induced | protein binding: BCLAF1 (induced) | note: translocate to the nucleus | PMID 29434030

Protein: FHL1 (four and a half LIM domains 1)
Protein type: Cell development/differentiation
UniProt: Q13642-1
